JP5 jet fuel
Homo sapiens, Comparative Toxicogenomics Database, MeSH C029662

JP5 jet fuel results in increased secretion of protein:
- CXCL8, TNF (PMID 10969994)

JP5 jet fuel results in increased expression of mRNA:
- CXCL8 (PMID 10969994)
